map2k5 (ZFIN:ZDB-GENE-030131-1517)
GO-CAM causal activity model. Organism: Danio rerio.

Annotated activities:
- map2k5 acts causally upstream of or within brain development [mutant phenotype: PMID 24995868]